Pathway figure: Tumor energy metabolism: implications for therapeutic targets
Paper: Tumor energy metabolism: implications for therapeutic targets. Youwu Hu, et al. Mol Biomed. 2024 Dec;5(NA). PMC11604893, F1
Text mining of the figure suggests these Homo sapiens genes: MIR603, MTOR, GAPDH, PDC, PKM, LDHA

Caption: Inhibitors that target mitochondrial metabolism and Warburg effectThe blue circles in the figure are the enzymes in the glycolysis and mitochondrial metabolism pathways, the yellow circles are the targeted inhibitors, and the white circles are the relevant regulatory factors
